An enzyme

Reaction
tRNA uridine38-40 = tRNA pseudouridine38-40

Reactions in KEGG
tRNA uridine <=> tRNA pseudouridine (R03020)

Substrates
tRNA uridine38-40

Products
tRNA pseudouridine38-40

The enzyme described above: tRNA pseudouridine38-40 synthase
EC 5.4.99.12
Class: Isomerases > Intramolecular transferases > Transferring other groups
Systematic name: tRNA-uridine38-40 uracil mutase
Also called: TruA; tRNA pseudouridine synthase I; PSUI; hisT (gene name)

Comment
The uridylate residues at positions 38, 39 and 40 of nearly all tRNAs are isomerized to pseudouridine. TruA specifically modifies uridines at positions 38, 39, and/or 40 in the anticodon stem loop of tRNAs with highly divergent sequences and structures [1].

Orthologs
tRNA pseudouridine38-40 synthase (truA, PUS1, K06173): human PUS1; budding yeast PUS1; Arabidopsis AT1G09800, AT1G20370, AT1G76120, AT2G30320, AT3G06950; E. coli truA

History
EC 5.4.99.12 created 1990, modified 2011

References
Hur S and Stroud RM. How U38, 39, and 40 of many tRNAs become the targets for pseudouridylation by TruA. Mol Cell 26:189-203 (2007) PMID:17466622
Huang L et al. A conserved aspartate of tRNA pseudouridine synthase is essential for activity and a probable nucleophilic catalyst. Biochemistry 37:344-51 (1998) PMID:9425056
Kammen HO et al. Purification, structure, and properties of Escherichia coli tRNA pseudouridine synthase I. J Biol Chem 263:2255-63 (1988) PMID:3276686
Turnbough CL Jr et al. Pseudouridylation of tRNAs and its role in regulation in Salmonella typhimurium. J Biol Chem 254:5111-9 (1979) PMID:376505
Zhao X and Horne DA. The role of cysteine residues in the rearrangement of uridine to pseudouridine catalyzed by pseudouridine synthase I. J Biol Chem 272:1950-5 (1997) PMID:8999885
Foster PG et al. The structural basis for tRNA recognition and pseudouridine formation by pseudouridine synthase I. Nat Struct Biol 7:23-7 (2000) PMID:10625422
Dong X et al. Crystal structure of tRNA pseudouridine synthase TruA from Thermus thermophilus HB8. RNA Biol 3:115-22 (2006) PMID:17114947
Arena F et al. Purification of pseudouridylate synthetase I from Salmonella typhimurium. Nucleic Acids Res 5:4523-36 (1978) PMID:370771
